Protein URA1 (URA2, YJL130C, UniProt P07259); also called Glutamine-dependent carbamoyl-phosphate synthase, Aspartate carbamoyltransferase

Organism: Saccharomyces cerevisiae S288C
EC: 6.3.5.5, 3.5.1.2, 6.3.4.16, 2.1.3.2
General function: Involved in carboxyl- or carbamoyltransferase activity
Specific function: This protein is a "fusion" protein encoding three enzymatic activities of the pyrimidine pathway (GATase, CPSase, and ATCase)

Pathways:
Pyrimidine metabolism (PW002469); Alanine, aspartate and glutamate metabolism (ec00250); Pyrimidine metabolism (ec00240)

Reactions:
L-Aspartic acid => N-Carbamoyl-L-aspartate
Hydrogen carbonate + water + L-Glutamine + Adenosine triphosphate => ADP + phosphate + L-Glutamic acid + hydron + Carbamoylphosphate
Carbamoylphosphate + L-Aspartic acid => phosphate + hydron + N-Carbamoyl-L-aspartate
L-Aspartic acid + Carbamoylphosphate => Ureidosuccinic acid + phosphate + hydron
Carbonic acid + Adenosine triphosphate + water + L-Glutamine => phosphate + L-Glutamic acid + hydron + Carbamoylphosphate + ADP

Metabolites:
L-Glutamine; Ureidosuccinic acid; Carbamoylphosphate; Adenosine triphosphate; L-Glutamic acid; Carbonic acid; hydron; water; L-Aspartic acid; phosphate; ADP; N-Carbamoyl-L-aspartate; Hydrogen carbonate

Gene Ontology:
Function: adenyl nucleotide binding; catalytic activity; adenyl ribonucleotide binding; transferase activity; ATP binding; carbamoyl-phosphate synthase activity; ligase activity; aspartate carbamoyltransferase activity; ligase activity, forming carbon-nitrogen bonds; carboxylic acid binding; amino acid binding; carboxyl- or carbamoyltransferase activity; transferase activity, transferring one-carbon groups; binding; nucleoside binding; purine nucleoside binding
Process: metabolic process; nitrogen compound metabolic process; cellular aromatic compound metabolic process; cellular metabolic process; nucleobase metabolic process; cellular amino acid and derivative metabolic process; pyrimidine base metabolic process; cellular amino acid metabolic process; pyrimidine base biosynthetic process; glutamine family amino acid metabolic process; 'de novo' pyrimidine base biosynthetic process; glutamine metabolic process

References:
PMID 2570735, PMID 8641269, PMID 3039294, PMID 8948101, PMID 17244705, PMID 17351133, PMID 8813765, PMID 9150260, PMID 2498313, PMID 1977585, PMID 14562106, PMID 15665377, PMID 17330950, PMID 17287358, PMID 17563356, PMID 18407956